OptFlux repository model AraGEM: Glycerolipid metabolism
Organism: Arabidopsis thaliana
14 reactions and 36 genes.

1. xyloglucan fucosyltransferase, putative (FUT7) (R04377_c), EC 2.4.1.-
   3-D-Glucosyl-1,2-diacylglycerol + UDP-glucose → Diglucosyl-diacylglycerol + UDP  (cytosol)
   Genes: CALS1 [AT1G05570] or AT1G11880 or AT1G14070 or FUT6 [AT1G14080] or EBS3 [AT1G16900] or EBS1 [AT1G71220] or FUT13 [AT1G71990] or AT1G78800 or FUT2 [AT2G03210] or CALS5 [AT2G13680] or FUT10 [AT2G15350] or FUT5 [AT2G15370] or LEW3 [AT2G40190] or AT2G44660 or GAUT9 [AT3G02350] or QUA1 [AT3G25140] or SQD2 [AT5G01220] or ALG10 [AT5G02410] or AT5G14850 or PNT1 [AT5G22130] or AT5G38460

2. UDP-sulfoquinovose synthase / sulfite:UDP-glucose sulfotransferase / sulfolipid biosynthesis protein (SQD1) (R05775_c), EC 3.13.1.1
   UDP-glucose + HSO3- → UDP-6-sulfoquinovose + H2O_c  (cytosol)
   Genes: SQD1 [AT4G33030]

3. aldehyde dehydrogenase, mitochondrial (ALDH3) (R01752_c), EC 1.2.1.3
   D-Glyceraldehyde + NAD+ + H2O_c ⇌ D-Glycerate_c + NADH + H+_c  (cytosol)
   Genes: ALDH2B7 [AT1G23800] or ALDH7B4 [AT1G54100] or ALDH2B4 [AT3G48000] or ALDH3I1 [AT4G34240] Closed in the default model.

4. alcohol dehydrogenase, putative (R01036_c), EC 1.1.1.21, 1.1.1.72
   Glycerol + NAD+ ⇌ D-Glyceraldehyde + NADH + H+_c  (cytosol)

5. glycosyl hydrolase family 35 protein (R03616_c), EC 3.2.1.23
   3-beta-D-Galactosyl-sn-glycerol + H2O_c → Galactose + Glycerol  (cytosol)
   Genes: BGAL2 [AT3G52840] or AT3G54440

6. glycerol kinase, putative (R00847_c), EC 2.7.1.30
   ATP_c + Glycerol → ADP_c + sn-Glycerol 3-phosphate  (cytosol)
   Genes: NHO1 [AT1G80460]

7. glycerol-3-phosphate acyltransferase, chloroplast (ATS1) (R00851_c), EC 2.3.1.15
   sn-Glycerol 3-phosphate + Acyl-CoA → 1-Acyl-sn-glycerol 3-phosphate + CoA_c  (cytosol)

8. phospholipid/glycerol acyltransferase family protein (R02241_c), EC 2.3.1.51
   1-Acyl-sn-glycerol 3-phosphate + Acyl-CoA → Phosphatidate + CoA_c  (cytosol)
   Genes: ATS2 [AT4G30580]

9. phosphatidate phosphatase (R02239_c), EC 3.1.3.4
   Phosphatidate + H2O_c ⇌ 1,2-Diacyl-sn-glycerol + Orthophosphate_c  (cytosol)

10. diacylglycerol kinase (ATDGK1) (R02240_c), EC 2.7.1.107
   ATP_c + 1,2-Diacyl-sn-glycerol → ADP_c + Phosphatidate  (cytosol)
   Genes: DGK1 [AT5G07920] or DGK2 [AT5G63770]

11. 1,2-diacylglycerol 3-beta-galactosyltransferase, putative / monogalactosyldiacylglycerol synthase, putative / MGDG synthase, putative (R02691_c), EC 2.4.1.46
   UDP-D-galactose + 1,2-Diacyl-sn-glycerol → UDP + 1,2-Diacyl-3-beta-D-galactosyl-sn-glycerol  (cytosol)
   Genes: MGDC [AT2G11810] or MGD1 [AT4G31780] or MGD2 [AT5G20410]

12. alpha-galactosidase, putative / melibiase, putative / alpha-D-galactoside galactohydrolase, putative (R04470_c), EC 3.2.1.22
   Digalactosyl-diacylglycerol + H2O_c → 1,2-Diacyl-3-beta-D-galactosyl-sn-glycerol + Galactose  (cytosol)
   Genes: AT3G56310

13. UDP-sulfoquinovose:DAG sulfoquinovosyltransferase (sulfolipid synthase) (SQD2) (R06867_c), EC 2.4.1.-
   UDP-6-sulfoquinovose + Diacylglycerol → Sulfoquinovosyldiacylglycerol + UDP  (cytosol)
   Genes: CALS1 [AT1G05570] or AT1G11880 or AT1G14070 or FUT6 [AT1G14080] or EBS3 [AT1G16900] or EBS1 [AT1G71220] or FUT13 [AT1G71990] or AT1G78800 or FUT2 [AT2G03210] or CALS5 [AT2G13680] or FUT10 [AT2G15350] or FUT5 [AT2G15370] or LEW3 [AT2G40190] or AT2G44660 or GAUT9 [AT3G02350] or QUA1 [AT3G25140] or SQD2 [AT5G01220] or ALG10 [AT5G02410] or AT5G14850 or PNT1 [AT5G22130] or AT5G38460

14. glycerate kinase (R01514_p), EC 2.7.1.31
   ATP_p + D-Glycerate_p ⇌ ADP_p + 3-Phospho-D-glycerate_p  (plastid)